Reduced-cytochromes-c553 (cpd28081) in ModelSEED biochemistry

formula C34H32FeN4O4R2S2, charge -2; SMILES *SC(C)C1=C(C)C2=[N+]3C1=Cc1c(C)c(CCC(=O)[O-])c4[n]1[Fe-2]31[n]3c(c(C)c(C(C)S*)c3=C2)=CC2=[N+]1C(=C4)C(CCC(=O)[O-])=C2C

Synonyms: a ferrocytochrome c-553; a reduced cytochrome c-553

MetaCyc Reduced-cytochromes-c553

Formed in:
- D-Lactate + 2 Oxidized-cytochromes-c553 <=> Pyruvate + 2 H+ + 2 Reduced-cytochromes-c553 (rxn16894, EC 1.1.2.5)
- Formate + Oxidized-cytochromes-c553 <=> CO2 + H+ + Reduced-cytochromes-c553 (rxn17203, EC 1.2.2.3)
- Formate + 2 Oxidized-cytochromes-c553 <=> CO2 + H+ + 2 Reduced-cytochromes-c553 (rxn43872, EC 1.17.2.3)